Left side:
- schleiferon A [3-(phenethylamino)-butan-2-one(1+)]: CHEBI:143110; formula C12H18NO, charge 1; SMILES CC(=O)C(C)[NH2+]CCc1ccccc1
- O2 [dioxygen]: CHEBI:15379; formula O2, charge 0; SMILES O=O
Right side:
- schleiferon B [(E)-3-(phenetylimino)-butan-2-one]: CHEBI:143031; formula C12H15NO, charge 0; SMILES CC(=O)/C(C)=N\CCc1ccccc1
- H2O2 [hydrogen peroxide]: CHEBI:16240; formula H2O2, charge 0; SMILES OO
- H(+) [hydron]: CHEBI:15378; formula H, charge 1; SMILES [H+]
Reaction SMILES (left to right): CC(=O)C(C)[NH2+]CCC1=CC=CC=C1.O=O>>CC(=O)/C(C)=N\CCC1=CC=CC=C1.[H]OO[H].[H+]
Status: approved, chemically balanced.

Literature: PMID:30442919

These participants make up RHEA:59480: schleiferon A + O2 = schleiferon B + H2O2 + H(+)
Comment: This reaction can occur spontaneously.
